Lipopolysaccharides (part 1 of 2)
organism not stated, Comparative Toxicogenomics Database, MeSH D008070

Lipopolysaccharides results in increased expression of mRNA:
- CCL17, CCL18, CCL19, CCL20, CCL22, CCL5, CXCL8 (PMID 16099135)
- CCL2, IL1B, IL6, NOS2, PTGES, RELA, TNF (PMID 19243473)
- IFNB1 (PMID 21612158)
- IL23A (PMID 21097874)
- IRF3 (PMID 19426678)
- PTGS2 (PMID 16936242)

Lipopolysaccharides results in increased expression of:
- CYP27B1, IL1B, TLR4, VDR, VEGFA (PMID 28430709)
- PTGES, PTGS2 (PMID 16251433)
- CXCL8 (PMID 8273557)
- NOS2 (PMID 10560729)
- SOD2 (PMID 10760955)
- TNF (PMID 18720166)

Lipopolysaccharides results in increased expression of protein:
- CXCL8, OCLN, TJP1, VEGFA (PMID 26357463)
- IL6, TNF (PMID 23499680)
- TLR4 (PMID 29113806)

Lipopolysaccharides results in increased secretion of protein:
- IL6, TNF (PMID 19243473)
- CXCL8 (PMID 18824136)
- HMGB1 (PMID 26224030)

Lipopolysaccharides binds to protein:
- APOA1 (PMID 20972769)
- CFTR (PMID 14688350)
- TLR4 (PMID 15851485)

Lipopolysaccharides results in increased expression of protein modified form:
- MAPK1, MAPK3 (PMID 22342441)

Lipopolysaccharides results in increased activity of protein:
- MPO (PMID 16867022)
- TLR4 (PMID 25294874)

Lipopolysaccharides results in increased phosphorylation of protein:
- CASP1 (PMID 26431797)

Interactions in context:
- [TNF protein co-treated with IL1B protein co-treated with IFNG protein co-treated with Lipopolysaccharides] results in decreased expression of ABCC2 mRNA (PMID 20816778)
- [TNF protein co-treated with IL1B protein co-treated with IFNG protein co-treated with Lipopolysaccharides] results in decreased expression of ABCG2 mRNA (PMID 20816778)
- ADM protein inhibits the reaction [Lipopolysaccharides results in increased expression of NOS2 protein] (PMID 21803157)
- ADM protein inhibits the reaction [Lipopolysaccharides results in increased secretion of IL6 protein] (PMID 21803157)
- ADM protein inhibits the reaction [Lipopolysaccharides results in increased secretion of TNF protein] (PMID 21803157)
- calcitonin gene-related peptide (8-37) inhibits the reaction [ADM protein inhibits the reaction [Lipopolysaccharides results in increased expression of NOS2 protein]] (PMID 21803157)
- calcitonin gene-related peptide (8-37) inhibits the reaction [ADM protein inhibits the reaction [Lipopolysaccharides results in increased secretion of IL6 protein]] (PMID 21803157)
- calcitonin gene-related peptide (8-37) inhibits the reaction [ADM protein inhibits the reaction [Lipopolysaccharides results in increased secretion of TNF protein]] (PMID 21803157)
- 3-O-methylsphingomyelin inhibits the reaction [APP protein modified form promotes the reaction [[Lipopolysaccharides co-treated with IFNG protein] results in increased expression of NOS2 protein]] (PMID 15223066)
- 3-O-methylsphingomyelin inhibits the reaction [APP protein modified form promotes the reaction [[Lipopolysaccharides co-treated with IFNG protein] results in increased expression of SOD2 protein]] (PMID 15223066)
- APP protein modified form promotes the reaction [IFNG protein promotes the reaction [Lipopolysaccharides results in increased expression of SOD2 protein]] (PMID 15223066)
- APP protein modified form promotes the reaction [[Lipopolysaccharides co-treated with IFNG protein] results in decreased abundance of Sphingomyelins] (PMID 15223066)
- APP protein modified form promotes the reaction [[Lipopolysaccharides co-treated with IFNG protein] results in increased abundance of Ceramides] (PMID 15223066)
- APP protein modified form promotes the reaction [[Lipopolysaccharides co-treated with IFNG protein] results in increased chemical synthesis of Reactive Oxygen Species] (PMID 15223066)
- APP protein modified form promotes the reaction [[Lipopolysaccharides co-treated with IFNG protein] results in increased expression of NOS2 protein] (PMID 15223066)
- fumonisin B1 inhibits the reaction [APP protein modified form promotes the reaction [[Lipopolysaccharides co-treated with IFNG protein] results in increased expression of NOS2 protein]] (PMID 15223066)
- [[Lipopolysaccharides co-treated with IFNG protein] co-treated with APP protein modified form] results in increased activity of CEBPB protein (PMID 15223066)
- [[Lipopolysaccharides co-treated with IFNG protein] co-treated with APP protein modified form] results in increased activity of CEBPD protein (PMID 15223066)
- Vitamin E inhibits the reaction [APP protein modified form promotes the reaction [IFNG protein promotes the reaction [Lipopolysaccharides results in increased expression of SOD2 protein]]] (PMID 15223066)
- Vitamin E inhibits the reaction [APP protein modified form promotes the reaction [[Lipopolysaccharides co-treated with IFNG protein] results in decreased abundance of Sphingomyelins]] (PMID 15223066)
- Vitamin E inhibits the reaction [APP protein modified form promotes the reaction [[Lipopolysaccharides co-treated with IFNG protein] results in increased abundance of Ceramides]] (PMID 15223066)
- Vitamin E inhibits the reaction [APP protein modified form promotes the reaction [[Lipopolysaccharides co-treated with IFNG protein] results in increased chemical synthesis of Reactive Oxygen Species]] (PMID 15223066)
- CAT inhibits the reaction [Lipopolysaccharides affects the abundance of Nitric Oxide] (PMID 15612528)
- CAT inhibits the reaction [Lipopolysaccharides results in increased abundance of Nitrates] (PMID 15612528)
- CAT protein inhibits the reaction [Lipopolysaccharides results in increased expression of IL1B mRNA] (PMID 15612528)
- Curcumin analog inhibits the reaction [Lipopolysaccharides results in increased expression of CCL2 mRNA] (PMID 19243473)
- [TNF protein co-treated with IL1B protein co-treated with IFNG protein co-treated with Lipopolysaccharides] results in increased expression of CCL2 mRNA (PMID 20816778)
- [TNF protein co-treated with IL1B protein co-treated with IFNG protein co-treated with Lipopolysaccharides] results in increased secretion of CCL2 protein (PMID 20816778)
- [TNF protein co-treated with IL1B protein co-treated with IFNG protein co-treated with Lipopolysaccharides] results in increased expression of CCL5 mRNA (PMID 20816778)
- [TNF protein co-treated with IL1B protein co-treated with IFNG protein co-treated with Lipopolysaccharides] results in decreased expression of CD14 mRNA (PMID 20816778)
- [IL3 protein co-treated with CSF1 protein co-treated with CSF2 protein] promotes the reaction [Lipopolysaccharides results in increased chemical synthesis of Nitric Oxide] (PMID 8193360)
- [IL3 protein co-treated with CSF1 protein] promotes the reaction [Lipopolysaccharides results in increased chemical synthesis of Nitric Oxide] (PMID 8193360)
- [IL3 protein co-treated with CSF2 protein] promotes the reaction [Lipopolysaccharides results in increased chemical synthesis of Nitric Oxide] (PMID 8193360)
- Curcumin inhibits the reaction [Lipopolysaccharides results in increased expression of CXCL8 mRNA] (PMID 18824136)
- Curcumin inhibits the reaction [Lipopolysaccharides results in increased secretion of CXCL8 protein] (PMID 18824136)
- deoxynivalenol promotes the reaction [[Lipopolysaccharides co-treated with IL1B protein co-treated with TNF protein co-treated with IFNG protein] results in increased secretion of CXCL8 protein] (PMID 20633634)
- ETH 615 inhibits the reaction [Lipopolysaccharides results in increased expression of CXCL8] (PMID 8273557)
- JUN protein mutant form inhibits the reaction [Lipopolysaccharides results in increased expression of CXCL8 mRNA] (PMID 18824136)
- [Lipopolysaccharides co-treated with IL1B protein co-treated with TNF protein co-treated with IFNG protein] results in increased secretion of CXCL8 protein (PMID 20633634)
- MAP2K1 protein mutant form inhibits the reaction [Lipopolysaccharides results in increased expression of CXCL8 mRNA] (PMID 18824136)
- [TNF protein co-treated with IL1B protein co-treated with IFNG protein co-treated with Lipopolysaccharides] results in increased expression of CXCL8 mRNA (PMID 20816778)
- [TNF protein co-treated with IL1B protein co-treated with IFNG protein co-treated with Lipopolysaccharides] results in increased secretion of CXCL8 protein (PMID 20816778)
- U 0126 inhibits the reaction [Lipopolysaccharides results in increased expression of CXCL8 mRNA] (PMID 18824136)
- U 0126 inhibits the reaction [Lipopolysaccharides results in increased secretion of CXCL8 protein] (PMID 18824136)
- [TNF protein co-treated with IL1B protein co-treated with IFNG protein co-treated with Lipopolysaccharides] results in decreased expression of CYP3A4 mRNA (PMID 20816778)
- aspalathin inhibits the reaction [Lipopolysaccharides results in increased secretion of HMGB1 protein] (PMID 26224030)
- nothofagin inhibits the reaction [Lipopolysaccharides results in increased secretion of HMGB1 protein] (PMID 26224030)
- [TNF protein co-treated with IL1B protein co-treated with IFNG protein co-treated with Lipopolysaccharides] results in increased expression of ICAM1 mRNA (PMID 20816778)
- Resveratrol inhibits the reaction [Lipopolysaccharides results in increased expression of IFNB1 mRNA] (PMID 21612158)
- 2,4-diaminohypoxanthine inhibits the reaction [[Lipopolysaccharides co-treated with IFNG protein] results in increased abundance of Nitrites] (PMID 7756597)
- Chalcones analog inhibits the reaction [[Lipopolysaccharides co-treated with IFNG protein] results in increased activity of and results in increased expression of NOS2 protein] (PMID 21734629)
- deoxynivalenol promotes the reaction [[Lipopolysaccharides co-treated with IL1B protein co-treated with TNF protein co-treated with IFNG protein] results in increased abundance of Dinoprostone] (PMID 20633634)
- [IFNG protein co-treated with TNF protein] inhibits the reaction [Lipopolysaccharides results in increased secretion of Nitric Oxide] (PMID 7534305)
- IFNG protein inhibits the reaction [Lipopolysaccharides results in increased expression of IL23A mRNA] (PMID 21097874)
- IFNG protein inhibits the reaction [Lipopolysaccharides results in increased secretion of Nitric Oxide] (PMID 7534305)
- IFNG protein promotes the reaction [Lipopolysaccharides results in increased secretion of IL12B protein] (PMID 15135313)
- IFNG protein promotes the reaction [Lipopolysaccharides results in increased secretion of [IL12B protein co-treated with IL12A protein]] (PMID 15135313)
- IFNG protein promotes the reaction [Lipopolysaccharides results in increased secretion of IL1B protein] (PMID 15135313)
- IFNG protein promotes the reaction [Lipopolysaccharides results in increased secretion of IL6 protein] (PMID 15135313)
- IFNG protein promotes the reaction [Lipopolysaccharides results in increased secretion of TNF protein] (PMID 15135313)
- [Lipopolysaccharides co-treated with IFNG protein] affects the localization of PRAME protein (PMID 23460923)
- [Lipopolysaccharides co-treated with IFNG protein] results in increased abundance of and results in increased secretion of Dinoprostone (PMID 17084486)
- [Lipopolysaccharides co-treated with IFNG protein] results in increased abundance of Dinoprostone (PMID 14982945)
- [Lipopolysaccharides co-treated with IFNG protein] results in increased abundance of Nitric Oxide (PMID 11161985)
- [Lipopolysaccharides co-treated with IFNG protein] results in increased abundance of Nitrites (PMID 7756597)
- [Lipopolysaccharides co-treated with IFNG protein] results in increased activity of and results in increased expression of NOS2 protein (PMID 21734629)
- [Lipopolysaccharides co-treated with IFNG protein] results in increased chemical synthesis of Nitric Oxide (PMID 10205228)
- [Lipopolysaccharides co-treated with IFNG protein] results in increased expression of NOS2 mRNA (PMID 11161985)
- [Lipopolysaccharides co-treated with IFNG protein] results in increased expression of PRAME mRNA (PMID 23460923)
- [Lipopolysaccharides co-treated with IFNG protein] results in increased expression of PTGS2 mRNA (PMID 17084486)
- [Lipopolysaccharides co-treated with IFNG protein] results in increased expression of PTGS2 protein (PMID 17084486)
- [Lipopolysaccharides co-treated with IL1B protein co-treated with TNF protein co-treated with IFNG protein] results in increased abundance of Dinoprostone (PMID 20633634)
- Lipopolysaccharides promotes the reaction [IFNG protein results in increased abundance of Hydrogen Peroxide] (PMID 7534305)
- manganese chloride promotes the reaction [[Lipopolysaccharides co-treated with IFNG protein] results in increased abundance of and results in increased secretion of Dinoprostone] (PMID 17084486)
- manganese chloride promotes the reaction [[Lipopolysaccharides co-treated with IFNG protein] results in increased expression of PTGS2 mRNA] (PMID 17084486)
- manganese chloride promotes the reaction [[Lipopolysaccharides co-treated with IFNG protein] results in increased expression of PTGS2 protein] (PMID 17084486)
- Methotrexate inhibits the reaction [sepiapterin inhibits the reaction [2,4-diaminohypoxanthine inhibits the reaction [[Lipopolysaccharides co-treated with IFNG protein] results in increased abundance of Nitrites]]] (PMID 7756597)
- Pentoxifylline inhibits the reaction [[Lipopolysaccharides co-treated with IFNG protein] results in increased abundance of Nitric Oxide] (PMID 11161985)
- Pentoxifylline inhibits the reaction [[Lipopolysaccharides co-treated with IFNG protein] results in increased expression of NOS2 mRNA] (PMID 11161985)
- Resveratrol inhibits the reaction [IFNG protein promotes the reaction [Lipopolysaccharides results in increased secretion of IL12B protein]] (PMID 15135313)
- Resveratrol inhibits the reaction [IFNG protein promotes the reaction [Lipopolysaccharides results in increased secretion of [IL12B protein co-treated with IL12A protein]]] (PMID 15135313)
- Resveratrol inhibits the reaction [IFNG protein promotes the reaction [Lipopolysaccharides results in increased secretion of IL1B protein]] (PMID 15135313)
- Resveratrol inhibits the reaction [IFNG protein promotes the reaction [Lipopolysaccharides results in increased secretion of IL6 protein]] (PMID 15135313)
- Resveratrol inhibits the reaction [IFNG protein promotes the reaction [Lipopolysaccharides results in increased secretion of TNF protein]] (PMID 15135313)
- Resveratrol inhibits the reaction [[Lipopolysaccharides co-treated with IFNG protein] results in increased abundance of Dinoprostone] (PMID 14982945)
- Rolipram inhibits the reaction [[Lipopolysaccharides co-treated with IFNG protein] results in increased abundance of Nitric Oxide] (PMID 11161985)
- Rolipram inhibits the reaction [[Lipopolysaccharides co-treated with IFNG protein] results in increased expression of NOS2 mRNA] (PMID 11161985)
- sepiapterin inhibits the reaction [2,4-diaminohypoxanthine inhibits the reaction [[Lipopolysaccharides co-treated with IFNG protein] results in increased abundance of Nitrites]] (PMID 7756597)
- [TNF protein co-treated with IL1B protein co-treated with IFNG protein co-treated with Lipopolysaccharides] results in decreased expression of PPARA mRNA (PMID 20816778)
- [TNF protein co-treated with IL1B protein co-treated with IFNG protein co-treated with Lipopolysaccharides] results in decreased expression of SCD mRNA (PMID 20816778)
